Jasmonate (JA) biosynthesis and signaling transduction pathway
Signaling Crosstalk between Salicylic Acid and Ethylene/Jasmonate in Plant Defense: Do We Understand What They Are Whispering?. Ning Li, et al. Int J Mol Sci. 2019 Feb;20(3):671. PMC6387439, F3

Jasmonate (JA) biosynthesis and signaling transduction pathway. (A) Model for the JA biosynthesis pathway. The intermediate OPDA is synthesized in the chloroplasts. JA is synthesized in the peroxisomes and exported to the cytosol, where it is converted to other bioactive derivates (i.e., JA-Ile). The key enzyme AOS is highlighted in red. (B) Model for the JA signaling transduction pathway of the MYC-branch in Arabidopsis. In the non-induced cells (left, low JA level), MYC2 activity is repressed by JAZ proteins that interact with NINJA to recruit transcriptional repressor TPL. In the JA-stimulated cell (right, high JA level), JAZ proteins are degraded by the SCFCOI1-mediated 26S-proteosome. MYC2 is released to interact with the transcriptional mediator to activate JA-responsive gene expression. Abbreviations: α-LA, α-linolenic acid; ACX1, acyl-CoA-oxidase 1; AOC, allene oxide cyclase; AOS, allene oxide synthase; COI1, coronatine insensitive 1; JA, jasmonic acid; JA-Ile, Jasmonic acid-isoleucine conjugate; JAR, jasmonate resistant; JAZ, jasmonate ZIM domain; JMT, JA methyl transferase; LOX, 13-lipoxygenase; MeJA, methyl jasmonate; MED, mediator; NINJA, novel interactor of JAZ; OPDA, 12-oxophytodienoic; OPR3, OPDA Reductase 3; TPL, TOPLESS.
